Left side:
- 1,2,3-tri-(9Z-octadecenoyl)-glycerol [triolein]: CHEBI:53753; formula C57H104O6, charge 0; SMILES CCCCCCCC/C=C\CCCCCCCC(=O)OCC(COC(=O)CCCCCCC/C=C\CCCCCCCC)OC(=O)CCCCCCC/C=C\CCCCCCCC
- 9-hydroxy-octadecanoate [9-hydroxyoctadecanoate]: CHEBI:136286; formula C18H35O3, charge -1; SMILES CCCCCCCCCC(O)CCCCCCCC(=O)[O-]
Right side:
- 9-(9Z-octadecenoyloxy)-octadecanoate [9-[(9Z)-octadecenoyloxy]octadecanoate]: CHEBI:136282; formula C36H67O4, charge -1; SMILES CCCCCCCC/C=C\CCCCCCCC(=O)OC(CCCCCCCCC)CCCCCCCC(=O)[O-]
- 1,3-di-(9Z-octadecenoyl)-glycerol [1,3-dioleoylglycerol]: CHEBI:75735; formula C39H72O5, charge 0; SMILES CCCCCCCC/C=C\CCCCCCCC(=O)OCC(O)COC(=O)CCCCCCC/C=C\CCCCCCCC
Reaction SMILES (left to right): CCCCCCCC/C=C\CCCCCCCC(=O)OCC(COC(=O)CCCCCCC/C=C\CCCCCCCC)OC(=O)CCCCCCC/C=C\CCCCCCCC.CCCCCCCCCC(O)CCCCCCCC(=O)[O-]>>CCCCCCCC/C=C\CCCCCCCC(=O)OC(CCCCCCCCC)CCCCCCCC(=O)[O-].CCCCCCCC/C=C\CCCCCCCC(=O)OCC(O)COC(=O)CCCCCCC/C=C\CCCCCCCC
Status: approved, chemically balanced.

Literature: PMID:35676490

These participants make up RHEA:77935: 1,2,3-tri-(9Z-octadecenoyl)-glycerol + 9-hydroxy-octadecanoate = 9-(9Z-octadecenoyloxy)-octadecanoate + 1,3-di-(9Z-octadecenoyl)-glycerol
Specific form of: 9-hydroxy-octadecanoate + a triacylglycerol = 9-(acyloxy)-octadecanoate + a 1,3-diacylglycerol (RHEA:77987)
